SHROOM3 (Homo sapiens): relations recorded in Comparative Toxicogenomics Database
Pathway Commons computed the links between genes from records about chemicals. Many just mean that two genes share a chemical or a treatment in the cited papers.

SHROOM3 has its expression controlled by NOG [PMID 27188386].
SHROOM3 is affected by 17beta-estradiol [PMID 22574217]; 17beta-hydroxy-5alpha-androstan-3-one [PMID 29581250]; Arsenic [PMID 25304211]; FR900359 [PMID 37730182]; S-(1,2-dichlorovinyl)-L-cysteine [PMID 33725128, 35811015]; aflatoxin B1 [PMID 21641981, 30157460]; all-trans-retinoic acid [PMID 21934132]; benzo[a]pyrene [PMID 22228805, 27195522, 27901495, 30157460, 32234424, 32717239]; benzo[a]pyrene diol epoxide I [PMID 19150397]; bisphenol A [PMID 27685785, 32145629]; bisphenol F [PMID 31601247]; butanal [PMID 26079696]; calcitriol [PMID 26485663]; carbamazepine [PMID 25979313]; cisplatin [PMID 27392435]; coumarin [PMID 35688186]; coumestrol [PMID 19167446]; cyclosporin A [PMID 20106945, 27989131]; dorsomorphin [PMID 27188386]; doxorubicin [PMID 29803840]; fulvestrant [PMID 31601247]; hexadecanoic acid [PMID 28073184]; lipopolysaccharide [PMID 35811015]; melphalan [PMID 22363485]; methylarsonous acid [PMID 24625837].
SHROOM3 is affected by nickel atom [PMID 24768652, 25583101]; paracetamol [PMID 21420995, 32479839, 33387578]; potassium chromate [PMID 22714537]; sodium dodecyl sulfate [PMID 31734321]; temozolomide [PMID 31758290]; thapsigargin [PMID 22378314]; trichostatin A [PMID 22723015, 24935251, 26272509, 27188386]; tunicamycin [PMID 22378314]; valproic acid [PMID 21427059, 23179753, 24935251, 25979313].